microRNA: hsa-miR-4445-5p
Species: Homo sapiens
Database: miRTarBase
Content: experimentally tested microRNA to target interactions; genes are those of the organism named

Weak evidence from HITS-CLIP, PMID 19536157 (4):
SWAP70, STX6, GTF2H5, NCKAP1L

Weak evidence from HITS-CLIP, PMID 23313552 (2):
- FLOT2 (flotillin 2)
- MBNL1 (muscleblind like splicing regulator 1)

Weak evidence from HITS-CLIP, PMID 23824327 (3):
- CHRM3 (cholinergic receptor muscarinic 3)
- RAB30 (RAB30, member RAS oncogene family)
- SATB2 (SATB homeobox 2)

Weak evidence from HITS-CLIP, PMID 24906430 (1):
- HS6ST3 (heparan sulfate 6-O-sulfotransferase 3)

Weak evidence from HITS-CLIP, PMID 27418678 (5):
- BASP1 (brain abundant membrane attached signal protein 1)
- DPP9 (dipeptidyl peptidase 9)
- POU2F1 (POU class 2 homeobox 1)
- SEZ6 (seizure related 6 homolog)
- ZNF268 (zinc finger protein 268)

Weak evidence from PAR-CLIP, HITS-CLIP, PMID 21572407 (1):
OIP5

Weak evidence from PAR-CLIP, PMID 20371350 (2):
NCMAP, QRFPR

Weak evidence from PAR-CLIP, PMID 21572407 (7):
- C8orf33 (chromosome 8 open reading frame 33)
- HECTD2 (HECT domain E3 ubiquitin protein ligase 2)
- PCMT1 (protein-L-isoaspartate (D-aspartate) O-methyltransferase)
- PUM1 (pumilio RNA binding family member 1)
- ROBO1 (roundabout guidance receptor 1)
- SNAP47 (synaptosome associated protein 47)
- ZNF460 (zinc finger protein 460)

Weak evidence from PAR-CLIP, PMID 22012620 (3):
GPR176 GREB1 BMS1

Weak evidence from PAR-CLIP, PMID 22100165 (1):
- SSH2 (slingshot protein phosphatase 2)

Weak evidence from PAR-CLIP, PMID 23446348 (8):
GXYLT1, SHMT1, KBTBD8, ZBTB18, CEP19, HMGA2, IKZF3, COIL

Weak evidence from PAR-CLIP, PMID 23592263 (8):
MDM4 STARD7 ERC1 RASSF8 PEDS1-UBE2V1 UBE2V1 PEDS1 YWHAE

Weak evidence from PAR-CLIP, PMID 24398324 (3):
HSPE1-MOB4, MOB4, PTMA

Weak evidence from PAR-CLIP, PMID 26701625 (1):
AP3M1

Weak evidence from PAR-CLIP, PMID 27292025 (1):
RDH10
